Relations of Homo sapiens ZDHHC5 in Comparative Toxicogenomics Database, through Pathway Commons
Gene-to-gene relations here were derived automatically, often by joining two papers through a shared chemical. They need not mean that one gene acts on the other.

ZDHHC5 is affected by 17beta-estradiol [PMID 31614463]; Arsenic [PMID 25304211]; CGP 52608 [PMID 28238834]; FR900359 [PMID 37730182]; acrolein [PMID 32699268]; alpha-pinene [PMID 32699268]; atrazine [PMID 22378314]; benzo[a]pyrene [PMID 27901495]; caffeine [PMID 35688186]; coumarin [PMID 35688186]; doxorubicin [PMID 29803840]; ozone [PMID 32699268, 35430440]; paracetamol [PMID 22230336, 26690555]; temozolomide [PMID 31758290]; urethane [PMID 28818685]; valproic acid [PMID 17963808, 23179753, 25979313]; volatile organic compound [PMID 32699268].
ZDHHC5 is in a complex with RORA.